MNXR112866: microsomal epoxide hydrolase

Reaction: 7,12-Dimethylbenz[a]anthracene 5,6-oxide + H2O = trans-5,6-Dihydro-5,6-dihydroxy-7,12-dimethylbenz[a]anthracene
Mass and charge balanced.
Compounds:
- 7,12-Dimethylbenz[a]anthracene 5,6-oxide (MNXM10395; chebi:82590), C20H16O, charge 0, SMILES CC1=C2C3=C(C=CC=C3)C3OC3C2=C(C)C2=CC=CC=C21
- H2O (WATER; mnx:WATER), H2O, charge 0, SMILES [H]O[H]
- trans-5,6-Dihydro-5,6-dihydroxy-7,12-dimethylbenz[a]anthracene (MNXM22124; chebi:82593), C20H18O2, charge 0, SMILES CC1=C2C3=C(C=CC=C3)[C@H](O)[C@@H](O)C2=C(C)C2=CC=CC=C21
EC numbers: 3.3.2.9 (microsomal epoxide hydrolase)

The same reaction in each source database:
- KEGG R09443 (microsomal epoxide hydrolase): 7,12-Dimethylbenz[a]anthracene 5,6-oxide + H2O <=> trans-5,6-Dihydro-5,6-dihydroxy-7,12-dimethylbenz[a]anthracene
- ModelSEED rxn16280 (microsomal epoxide hydrolase; R09443): H2O + 7,12-Dimethylbenz[a]anthracene 5,6-oxide = trans-5,6-Dihydro-5,6-dihydroxy-7,12-dimethylbenz[a]anthracene
- VMH HMR_7058: Water + 7,12-Dimethylbenz[A]Anthracene 5,6-Oxide => Trans-5,6-Dihydro-5,6-Dihydroxy-7,12-Dimethylbenz[A]Anthracene
